Pathway: tRNA modification
Organism: Acaryochloris marina (strain MBIC 11017)

Class: tRNA modification

Member: tRNA-cytidine(32) 2-sulfurtransferase, gene ttcA (AM1_1954), UniProt B0CEK4, EC 2.8.1.-
  cytidine(32) in tRNA + S-sulfanyl-L-cysteinyl-[cysteine desulfurase] + AH2 + ATP => 2-thiocytidine(32) in tRNA + L-cysteinyl-[cysteine desulfurase] + A + AMP + diphosphate + H(+) [RHEA:57048]
  Cofactors: Mg(2+), [4Fe-4S] cluster
  Location: Cytoplasm
  Function: Catalyzes the ATP-dependent 2-thiolation of cytidine in position 32 of tRNA, to form 2-thiocytidine (s(2)C32). The sulfur atoms are provided by the cysteine/cysteine desulfurase (IscS) system.
  Evidence for the pathway: by sequence model
